# late pro-B cell

Organism: Mus musculus
Source: MetaMarkers
Tissue: bone marrow

Top markers by recurrence across datasets (200):
Vpreb1a Igll1 Vpreb3 Cd79a Pou2af1 Dntt Blnk Lef1 Cd19 Pax5 Id3 Akap12 Cplx2 Bfsp2 Slamf6 Pde2a Arl5c Il7r Cecr2 Slamf7 Siglecg Ifi209 Myl4 Ucp2 Chchd10
Crip1 Ptma Ptprcap Smarca4 Hmgb1 Lgals9 Pclaf Tifa Serinc3 Cd79b Atp1b3 Tcf3 H3f3b Hmgb2 Ccnd3 H2az1 Tpm4 Clic1 Irag2 Tubb5 Tmsb10 Gmfg Top2a Stmn1 Ets1
Tuba1b Snx2 Pgls Ptp4a3 Fam53b Pkig Dck Arpc5l Cyfip2 Ppp1ca Ly6e Ezh2 Tspan13 Trp53i11 Hnrnpa3 Grk2 Cd24a Cd37 Rasgrp2 Zfp706 Rrm2 Foxo1 Atp1b1 Impdh1 Cd93
Ppia Anp32e Pafah1b3 Foxp1 Tpt1 Ube2s Tmpo Bcl7a Cxxc5 Hnrnpa2b1 Calm2 Sdc4 Nucks1 Gsn Cnn3 H2ax Bin1 Asf1b Klhl6 Sumo2 Plekha2 Nusap1 Ppp1cc Gfra2 Sae1
Fkbp1a Smc4 Macroh2a1 Pcna Snn Sox4 Prkcb Cdc25b Bach2 Rbbp4 E2f2 Coro1a Strbp Cdkn2d Dek Apobec3 Hist1h2ap Smc2 Dusp2 Rac2 Actb Tbc1d10c Uhrf1 Cnp Calm1
Elof1 Prdx4 Ywhae Hdac7 H2-K1 Lgals1 Vpreb1b Arl6ip1 Parp1 Pbk Hes1 Hnrnpul1 Ccna2 Rsph9 Ppp1r16b Pten Ptgr1 Ywhaz Syvn1 Rad21 Nono Hmgn2 Tmem108 Dpp4 Txn1
Smarca5 Lbh Fbxo5 Birc5 Pmf1 Elob Ppp1cb Ezr Ubl5 Rbm3 Tcf4 Ifi27l2a Anp32a Nedd9 Chst3 Ewsr1 Ly6d Sh3bgrl3 Ubc Sh3bp5 Dnajc9 Pimreg Cbx1 Prep Ndufs5
Cox7a2l Stambpl1 Rhoa Hes6 Dpysl2 Evl H1f5 Hnrnpd Myo1c Kif22 Mdh1 Tsc22d4 Fcho1 Trp53inp1 B3gnt2 Prdx1 Unc93b1 Ypel3 Ndufa2 Erg Xrcc6 Uchl1 Cenpm Banf1 Smtn
